MNXR180864: 1-acylglycerophosphoethanolamine O-acyltransferase (18:1(11Z)/18:1(9Z))

Reaction: (9Z)-octadecenoyl-CoA (MNXM1364155) + 1-Acyl-sn-glycero-3-phosphoethanolamine (18:1(11Z)) (MNXM145879) = PE(18:1(11Z)/18:1(9Z)) (MNXM71649) + CoA (MNXM727276)
Not balanced or not checked.

The same reaction in each source database:
- ModelSEED rxn35146 (1-acylglycerophosphoethanolamine O-acyltransferase (18:1(11Z)/18:1(9Z)); R_1AGPEAT18111Z1819Z): Oleoyl-CoA + 1-Acyl-sn-glycero-3-phosphoethanolamine (18:1(11Z)) = CoA + phosphatidylethanolamine (18:1(11Z)/18:1(9Z))
